Pathway: gluconeogenesis
Organism: Lacticaseibacillus paracasei (strain ATCC 334 / BCRC 17002 / CCUG 31169 / CIP 107868 / KCTC 3260 / NRRL B-441) (Lactobacillus paracasei)

Class: Carbohydrate biosynthesis

Member: Fructose-1,6-bisphosphatase class 3, gene fbp (LSEI_2045), UniProt Q036S2, EC 3.1.3.11
  beta-D-fructose 1,6-bisphosphate + H2O = beta-D-fructose 6-phosphate + phosphate [RHEA:11064]
  Cofactors: Mn(2+)
  Evidence for the pathway: by sequence model
Member: Glucose-6-phosphate isomerase, gene pgi (LSEI_1126), UniProt Q03A55, EC 5.3.1.9
  alpha-D-glucose 6-phosphate = beta-D-fructose 6-phosphate [RHEA:11816]
  Location: Cytoplasm
  Evidence for the pathway: by sequence model
Member: Triosephosphate isomerase, gene tpiA (LSEI_0969), UniProt Q03AK5, EC 5.3.1.1
  D-glyceraldehyde 3-phosphate = dihydroxyacetone phosphate [RHEA:18585]
  Location: Cytoplasm
  Evidence for the pathway: by sequence model
